Reaction: fluoride (MNXM1092965) + maleylacetate (MNXM1363849) + 2 H(+) (MNXM1) = (+)-5-fluoromuconolactone (MNXM5339) + H2O (WATER)
Mass and charge balanced.
Compounds:
- fluoride (MNXM1092965; chebi:17051), F, charge -1, SMILES [F-]
- maleylacetate (MNXM1363849; chebi:16468), C6H4O5, charge -2, SMILES O=C([O-])/C=C\C(=O)CC(=O)[O-]
- H(+) (MNXM1; mnx:PROTON), H, charge 1, SMILES [H+]
- (+)-5-fluoromuconolactone (MNXM5339; metacycM:CPD-10883), C6H4FO4, charge -1, SMILES O=C1C=C[C@H]([C@@H](F)C(=O)[O-])O1
- H2O (WATER; mnx:WATER), H2O, charge 0, SMILES [H]O[H]

The same reaction in each source database:
- KEGG: 5-Fluoromuconolactone + H2O <=> 2-Maleylacetate + Hydrofluoric acid

Names: 5-fluoromuconolactone lactonohydrolase; carboxymethylenebutenolidase
EC numbers: 3.1.1.45 (carboxymethylenebutenolidase)
Source identifiers: KEGG R08120
MetaNetX MNXR196123
